timm50 (ZFIN:ZDB-GENE-040426-1618)
GO-CAM causal activity model. Organism: Danio rerio.

Annotated activities:
- timm50 acts causally upstream of or within apoptotic process [PMID 15044455]
- timm50 has phosphatase activity [PMID 15044455]
Other statements:
- timm50 (located in mitochondrial inner membrane) [PMID 15044455]